Pentose phosphate pathway in Staphylococcus haemolyticus (strain JCSC1435)

Class: Carbohydrate degradation

Sub-pathway: D-ribose 5-phosphate from D-ribulose 5-phosphate (non-oxidative stage)
Step 1 of 1: Ribose-5-phosphate isomerase A, gene rpiA (SH0720), UniProt Q4L8J6, EC 5.3.1.6
  aldehydo-D-ribose 5-phosphate = D-ribulose 5-phosphate [RHEA:14657]
  Function: Catalyzes the reversible conversion of ribose-5-phosphate to ribulose 5-phosphate.
  Evidence for the pathway: by sequence model
